tryptophan---tRNA ligase (EC 6.1.1.2): catalytic mechanism

Tryptophan-tRNA ligases belong to the class 1C aminoacyl-tRNA synthetases. The aminoacyl-tRNA synthetase (also known as aminoacyl-tRNA ligase) catalyse the attachment of an amino acid to its cognate transfer RNA molecule in a highly specific two-step reaction.
Reference protein: Tryptophan--tRNA ligase, trpS (P00953) of Geobacillus stearothermophilus (Bacillus stearothermophilus)
Reaction: L-tryptophan zwitterion (CHEBI:57912) + ATP(4-) (CHEBI:30616) + AMP 3'-end(1-) residue (CHEBI:78442) => 3'-(L-tryptophyl)adenylyl(1-) group (CHEBI:78535) + adenosine 5'-monophosphate(2-) (CHEBI:456215) + diphosphate(3-) (CHEBI:33019) + hydron (CHEBI:15378)

Catalytic residues:
- Lys111 (Lys111 in PDB 1d2r chain A, CATH 3.40.50.620): electrostatic stabiliser
- Lys192 (Lys192 in PDB 1d2r chain A, CATH 1.10.240.10): electrostatic stabiliser
- Lys195 (Lys195 in PDB 1d2r chain A, CATH 1.10.240.10): electrostatic stabiliser

Mechanism proposal 1 (rating 3 of 3): Despite considerable investigation, the exact mechanism of this protein remains unclear. It is thought that the tryptophan substrate acts as a nucleophile (rather than a specific residue in the active site), attacking the ATP beta phosphate, eliminating the diphosphate. The AMP is then eliminated by the attack of the tRNA molecule. Active site participation seems to be limited to transition state and intermediate stabilisation.
Step 1. 
References: Independent saturation of three TrpRS subsites generates a partially assembled state similar to those observed in molecular simulations (PMID:19174517); Interconversion of ATP Binding and Conformational Free Energies by Tryptophanyl-tRNA Synthetase: Structures of ATP Bound to Open and Closed, Pre-Transition-state Conformations (PMID:12473451); Crystal Structure of Tryptophanyl-tRNA Synthetase Complexed with Adenosine-5′ Tetraphosphate: Evidence for Distributed Use of Catalytic Binding Energy in Amino Acid Activation by Class I Aminoacyl-tRNA Synthetases (PMID:17428498); A Conformational Transition State Accompanies Tryptophan Activation by B. stearothermophilus Tryptophanyl-tRNA Synthetase (PMID:17937916); Mg2+-Assisted Catalysis by B. Stearothermophilus TrpRS Is Promoted by Allosteric Effects (PMID:19604475); Computational Studies of Tryptophanyl-tRNA Synthetase: Activation of ATP by Induced-Fit (PMID:16949606); Selective Inhibition of Bacterial Tryptophanyl-tRNA Synthetases by Indolmycin Is Mechanism-based (PMID:26555258)
